Curated chemical-gene interactions, Comparative Toxicogenomics Database
Organism: Danio rerio

Interactions in context:
- TH2 gene mutant form results in decreased abundance of the compound (PMID 23754283)
- TPH1 mRNA inhibits the reaction [TH2 gene mutant form results in decreased abundance of the compound] (PMID 23754283)

Effects on cell and tissue processes:
- [6-OH-BDE-47 results in decreased hypothalamus cell differentiation] which results in decreased abundance of the compound, in Embryo, Nonmammalian, Hypothalamus (PMID 29421749)
- [Acrylamide results in increased neurotransmitter metabolic process] which results in decreased abundance of the compound, in Brain (PMID 29784925)
- [Aluminum Chloride results in increased neurotransmitter metabolic process] which results in decreased abundance of the compound, in Brain (PMID 35843305)
- [Glyphosate affects neurotransmitter metabolic process] which results in increased abundance of the compound, in Telencephalon (PMID 33220538)
- [N-(1,3-dimethylbutyl)-N'-phenyl-p-phenylenediamine quinone affects neurotransmitter metabolic process] which results in increased abundance of the compound (PMID 37406704)
- [penconazole results in decreased neurotransmitter metabolic process] which results in decreased abundance of the compound, in Tissues (PMID 32892009)
- [[[Polystyrenes results in increased abundance of Microplastics analog] co-treated with [sodium arsenite results in increased abundance of Arsenic]] affects serotonin metabolic process] which results in decreased abundance of the compound, in Serum (PMID 38135083)
- [Polystyrenes results in increased abundance of Microplastics analog] promotes the reaction [[[sodium arsenite results in increased abundance of Arsenic] which affects serotonin metabolic process] which results in decreased abundance of the compound], in Brain (PMID 38135083)
- [Polystyrenes results in increased abundance of Microplastics analog] promotes the reaction [[[sodium arsenite results in increased abundance of Arsenic] which affects serotonin metabolic process] which results in decreased abundance of the compound], in Intestines (PMID 38135083)
- [[Polystyrenes results in increased abundance of Microplastics analog] which affects serotonin metabolic process] which results in decreased abundance of the compound, in Brain (PMID 38135083)
- [sodium arsenite results in increased abundance of Arsenic] promotes the reaction [[[Polystyrenes results in increased abundance of Microplastics analog] which affects serotonin metabolic process] which results in decreased abundance of the compound], in Brain (PMID 38135083)
- [[sodium arsenite results in increased abundance of Arsenic] which affects serotonin metabolic process] which results in decreased abundance of the compound, in Intestines (PMID 38135083)
- [thifluzamide affects serotonin metabolic process] which results in increased abundance of the compound, in Embryo, Nonmammalian (PMID 34635929)

Compound: Serotonin (MeSH D012701)
